MNXR164192: reaction in the MetaNetX namespace

Reaction: pentabromopseudilin (MNXM107636) + 2 an oxidized ferredoxin [iron-sulfur] cluster (MNXM178) + 2 H2O (WATER) = 2,3,4-tribromo-1H-pyrrole (MNXM1100883) + 2 a reduced ferredoxin [iron-sulfur] cluster (MNXM169) + 2 H(+) (MNXM1) + 2,4-dibromophenol (MNXM34511) + O2 (MNXM735438)
Mass and charge balanced.
Compounds:
- pentabromopseudilin (MNXM107636; chebi:70619), C10H4Br5NO, charge 0, SMILES OC1=C(Br)C=C(Br)C=C1C1=C(Br)C(Br)=C(Br)N1
- an oxidized ferredoxin [iron-sulfur] cluster (MNXM178; metacycM:Oxidized-ferredoxins), Fe2S2*8, charge 2, SMILES [*][*][Fe+3]1([*][*])[S-2][Fe+3]([*][*])([*][*])[S-2]1
- H2O (WATER; mnx:WATER), H2O, charge 0, SMILES [H]O[H]
- 2,3,4-tribromo-1H-pyrrole (MNXM1100883; metacycM:CPD-20566), C4H2Br3N, charge 0, SMILES BrC1=CNC(Br)=C1Br
- a reduced ferredoxin [iron-sulfur] cluster (MNXM169; metacycM:Reduced-ferredoxins), Fe2S2*8, charge 1, SMILES [*][*][Fe+2]1([*][*])[S-2][Fe+3]([*][*])([*][*])[S-2]1
- H(+) (MNXM1; mnx:PROTON), H, charge 1, SMILES [H+]
- 2,4-dibromophenol (MNXM34511; chebi:34238), C6H4Br2O, charge 0, SMILES OC1=C(Br)C=C(Br)C=C1
- O2 (MNXM735438; chebi:15379), O2, charge 0, SMILES O=O
EC numbers: 1.14.19.M18

The same reaction in each source database:
- MetaCyc RXN-19076: 2,3,4-tribromo-1H-pyrrole + 2,4-dibromophenol + dioxygen + 2 a reduced ferredoxin [iron-sulfur] cluster + H+ => pentabromopseudilin + 2 H2O + 2 an oxidized ferredoxin [iron-sulfur] cluster
